Organism: Clostridium botulinum (strain Alaska E43 / Type E3)

Member: Phosphate acyltransferase, gene plsX (CLH_1189), UniProt B2V4D4, EC 2.3.1.274
  a fatty acyl-[ACP] + phosphate = an acyl phosphate + holo-[ACP] [RHEA:42292]
  Location: Cytoplasm
  Function: Catalyzes the reversible formation of acyl-phosphate (acyl-PO(4)) from acyl-[acyl-carrier-protein] (acyl-ACP). This enzyme utilizes acyl-ACP as fatty acyl donor, but not acyl-CoA.
  Evidence for the pathway: by sequence model

Pathway: phospholipid metabolism (lipid metabolism) in Clostridium botulinum (strain Alaska E43 / Type E3).
